MNXR193902: reaction in the MetaNetX namespace

Reaction: PMF (MNXM01) [side 1] + alpha-DQui4NBuS3OH-(1->4)-beta-D-GalNAc-(1->4)-alpha-L-Rha-(1->3)-alpha-D-GlcNAc6Ac-PP-Und (MNXM1132912) [side 2] = PMF (MNXM01) [side 2] + alpha-DQui4NBuS3OH-(1->4)-beta-D-GalNAc-(1->4)-alpha-L-Rha-(1->3)-alpha-D-GlcNAc6Ac-PP-Und (MNXM1132912) [side 1]
Mass and charge balanced. Transport between compartments.
EC numbers: 7.5.99.a

The same reaction in each source database:
- MetaCyc RXN-22420: alpha-DQui4NBuS3OH-(1->4)-beta-D-GalNAc-(1->4)-alpha-L-Rha-(1->3)-alpha-D-GlcNAc6Ac-PP-Und [inside] + H+ [outside] => alpha-DQui4NBuS3OH-(1->4)-beta-D-GalNAc-(1->4)-alpha-L-Rha-(1->3)-alpha-D-GlcNAc6Ac-PP-Und [outside] + H+ [inside]
